Prazosin
Biomphalaria glabrata, Comparative Toxicogenomics Database, MeSH D011224

Interactions in context:
- Prazosin inhibits the reaction [Norepinephrine results in increased expression of HSP70 mRNA] (PMID 11682614)
